Left side:
- 3,5-dimethoxyphenol: CHEBI:88715; formula C8H10O3, charge 0; SMILES COc1cc(O)cc(OC)c1
- S-adenosyl-L-methionine [S-adenosyl-L-methionine zwitterion]: CHEBI:59789; formula C15H23N6O5S, charge 1; SMILES C[S+](CC[C@H]([NH3+])C(=O)[O-])C[C@H]1O[C@@H](n2cnc3c(N)ncnc32)[C@H](O)[C@@H]1O
Right side:
- 1,3,5-trimethoxybenzene: CHEBI:31038; formula C9H12O3, charge 0; SMILES COc1cc(OC)cc(OC)c1
- S-adenosyl-L-homocysteine [S-adenosyl-L-homocysteine zwitterion]: CHEBI:57856; formula C14H20N6O5S, charge 0; SMILES Nc1ncnc2c1ncn2[C@@H]1O[C@H](CSCC[C@H]([NH3+])C(=O)[O-])[C@@H](O)[C@H]1O
- H(+) [hydron]: CHEBI:15378; formula H, charge 1; SMILES [H+]
Reaction SMILES (left to right): COC1=CC(O)=CC(OC)=C1.C[S+](CC[C@H]([NH3+])C(=O)[O-])C[C@H]1O[C@@H](N2C=NC3=C2N=CN=C3N)[C@H](O)[C@@H]1O>>COC1=CC(OC)=CC(OC)=C1.NC1=NC=NC2=C1N=CN2[C@@H]1O[C@H](CSCC[C@H]([NH3+])C(=O)[O-])[C@@H](O)[C@H]1O.[H+]
Status: approved, chemically balanced.

Literature: PMID:12177504, PMID:16233496

These participants make up RHEA:80547: 3,5-dimethoxyphenol + S-adenosyl-L-methionine = 1,3,5-trimethoxybenzene + S-adenosyl-L-homocysteine + H(+)
Cross-references: MetaCyc RXN-9022
